Deupsilocin
KEGG drug group DG03354

[Members]
D13136  Deupsilocin (USAN/INN)
D13135  Deupsilocin besylate (USAN)
